Protein-glutamine gamma-glutamyltransferase K (gene TGM1, UniProt P22735, HMDBP00682, locus 14q11.2); also called Epidermal TGase, TG(K), TGK, TGase K, TGase-1, Transglutaminase K, Transglutaminase-1

Organism: Homo sapiens
EC: 2.3.2.13
Location: Lipid-anchor; Membrane
General function: Involved in protein-glutamine gamma-glutamyltransferase activity
Specific function: Catalyzes the cross-linking of proteins and the conjugation of polyamines to proteins. Responsible for cross-linking epidermal proteins during formation of the stratum corneum.
Domains: Transglut_C (PF00927), Transglut_core (PF01841), Transglut_N (PF00868)

Reactions
Protein glutamine + alkylamine = protein N(5)-alkylglutamine + Ammonia (experimental data)

Associated metabolites
Calcium; Ammonia; L-Glutamine (PMID 17024410)

Gene Ontology
Biological process: keratinization; keratinocyte differentiation; cellular protein modification process; organ morphogenesis; peptide cross-linking; cell envelope organization
Cellular component: intrinsic to membrane; cornified envelope; cell-cell adherens junction
Function: protein-glutamine gamma-glutamyltransferase activity; transferase activity, transferring amino-acyl groups; catalytic activity; transferase activity; transferase activity, transferring acyl groups
Molecular function: protein-glutamine gamma-glutamyltransferase activity; metal ion binding
Process: metabolic process; peptide cross-linking; post-translational protein modification; protein modification process; macromolecule modification; macromolecule metabolic process

References
PMID 14702039, PMID 15489334, PMID 1979171, PMID 1673840, PMID 1670769, PMID 1346394, PMID 1348508, PMID 1381356, PMID 1350092, PMID 1704039, PMID 1351505, PMID 19241467, PMID 7824952, PMID 7773290, PMID 9326318, PMID 11251583, PMID 11511296